Equation: L-threonyl-[peptidyl-carrier protein] + chloride + 2-oxoglutarate + O2 + H(+) = 4-chloro-L-threonyl-[peptidyl-carrier protein] + succinate + CO2 + H2O
Left side:
- L-threonyl-[peptidyl-carrier protein]: GENERIC:15908; reactive part O-[S-(L-threonyl)pantetheine-4'-phosphoryl]-L-serine residue (CHEBI:144927)
- chloride: CHEBI:17996; formula Cl, charge -1; SMILES [Cl-]
- 2-oxoglutarate [2-oxoglutarate(2−)]: CHEBI:16810; formula C5H4O5, charge -2; SMILES O=C([O-])CCC(=O)C(=O)[O-]
- O2 [dioxygen]: CHEBI:15379; formula O2, charge 0; SMILES O=O
- H(+) [hydron]: CHEBI:15378; formula H, charge 1; SMILES [H+]
Right side:
- 4-chloro-L-threonyl-[peptidyl-carrier protein]: GENERIC:15910; reactive part O-[S-(4-chloro-L-threonyl)pantetheine-4'-phosphoryl]-L-serine residue (CHEBI:144979)
- succinate [succinate(2−)]: CHEBI:30031; formula C4H4O4, charge -2; SMILES O=C([O-])CCC(=O)[O-]
- CO2 [carbon dioxide]: CHEBI:16526; formula CO2, charge 0; SMILES O=C=O
- H2O [water]: CHEBI:15377; formula H2O, charge 0; SMILES O
Reaction SMILES (left to right): *N[C@@H](COP(=O)([O-])OCC(C)(C)[C@@H](O)C(=O)NCCC(=O)NCCSC(=O)[C@@H]([NH3+])[C@@H](C)O)C(*)=O.[Cl-].O=C([O-])CCC(=O)C(=O)[O-].O=O.[H+]>>*N[C@@H](COP(=O)([O-])OCC(C)(C)[C@@H](O)C(=O)NCCC(=O)NCCSC(=O)[C@@H]([NH3+])[C@H](O)CCl)C(*)=O.O=C([O-])CCC(=O)[O-].O=C=O.[H]O[H]
Status: approved, chemically balanced.

Enzymes curated in Swiss-Prot (1 proteins, 1 organisms):
- Pseudomonas syringae pv. syringae: syrB2 (Q9RBY6; physiological direction left-to-right; experimental; PMID:16002467, PMID:16528784, PMID:19245217)

Literature: PMID:16002467

Enzyme classification: EC 1.14.20.15, L-threonyl-[L-threonyl-carrier protein] 4-chlorinase
Cross-references: MetaCyc RXN-19538; KEGG R12176
Rhea entry RHEA:56812.
